Pathway: bacitracin biosynthesis
Organism: Bacillus licheniformis

Class: Antibiotic biosynthesis

Member: Bacitracin synthase 1, gene bacA, UniProt O68006, EC 5.1.1.3
  L-glutamate = D-glutamate [RHEA:12813]
  Cofactors: pantetheine 4'-phosphate
  Function: Activates five amino acids, incorporates two D-amino acids, releases and cyclizes the mature bacitracin.
Member: Bacitracin synthase 2, gene bacB, UniProt O68007, EC 5.1.1.12
  L-ornithine = D-ornithine [RHEA:11584]
  Cofactors: pantetheine 4'-phosphate
Member: Bacitracin synthase 3, gene bacC, UniProt O68008, EC 5.1.1.13, 5.1.1.11
  L-aspartate = D-aspartate [RHEA:14973]
  L-phenylalanine + ATP + H2O = D-phenylalanine + AMP + diphosphate + H(+) [RHEA:20201]
  Cofactors: pantetheine 4'-phosphate
  Function: Induces peptide synthesis, activates and incorporates five amino acids, forms a thiazoline ring between the first two amino acids and incorporates a D-glutamine in the fourth position.
